tricarballylic acid
Mus musculus, Comparative Toxicogenomics Database, MeSH C028021

Effects on cell and tissue processes:
- [aristolochic acid I affects regulation of primary metabolic process] which results in decreased abundance of tricarballylic acid, in Testis (PMID 31009690)
